An enzyme

Reaction
- (1) ATP + 1D-myo-inositol 1,3,4-trisphosphate = ADP + 1D-myo-inositol 1,3,4,5-tetrakisphosphate
- (2) ATP + 1D-myo-inositol 1,3,4-trisphosphate = ADP + 1D-myo-inositol 1,3,4,6-tetrakisphosphate

Reactions in KEGG
- ATP + 1D-myo-Inositol 1,3,4-trisphosphate <=> ADP + 1D-myo-Inositol 1,3,4,5-tetrakisphosphate (R03428)
- ATP + 1D-myo-Inositol 1,3,4-trisphosphate <=> ADP + 1D-myo-Inositol 1,3,4,6-tetrakisphosphate (R03429)

Substrates
- ATP; 1D-myo-inositol 1,3,4-trisphosphate

Products
- ADP; 1D-myo-inositol 1,3,4,5-tetrakisphosphate; 1D-myo-inositol 1,3,4,6-tetrakisphosphate

Pathways
- Inositol phosphate metabolism (map00562)
- Metabolic pathways (map01100)

The enzyme described above: inositol-1,3,4-trisphosphate 5/6-kinase
EC 2.7.1.159
Class: Transferases > Transferring phosphorus-containing groups > Phosphotransferases with an alcohol group as acceptor
Systematic name: ATP:1D-myo-inositol 1,3,4-trisphosphate 5-phosphotransferase
Also called: Ins(1,3,4)P3 5/6-kinase; inositol trisphosphate 5/6-kinase

Comment
- In humans, this enzyme, along with EC 2.7.1.127 (inositol-trisphosphate 3-kinase), EC 2.7.1.140 (inositol-tetrakisphosphate 5-kinase) and EC 2.7.1.158 (inositol pentakisphosphate 2-kinase) is involved in the production of inositol hexakisphosphate (InsP6). InsP6 is involved in many cellular processes, including mRNA export from the nucleus [2]. Yeasts do not have this enzyme, so produce InsP6 from Ins(1,4,5)P3 by the actions of EC 2.7.1.151 (inositol-polyphosphate multikinase) and EC 2.7.1.158 (inositol-pentakisphosphate 2-kinase) [2]. The enzymes from animals and plants also have the activity of EC 2.7.1.134, inositol-tetrakisphosphate 1-kinase.

Orthologs
- inositol-1,3,4-trisphosphate 5/6-kinase / inositol-tetrakisphosphate 1-kinase (ITPK1, K00913): human ITPK1; Arabidopsis AT4G08170, AT4G33770, ITPK1
- inositol-1,3,4-trisphosphate 5/6-kinase (ITPK4, K01765): Arabidopsis ITPK4

History
- EC 2.7.1.159 created 2006

References
- Wilson MP and Majerus PW. Isolation of inositol 1,3,4-trisphosphate 5/6-kinase, cDNA cloning and expression of the recombinant enzyme. J Biol Chem 271:11904-10 (1996) PMID:8662638
- Verbsky JW et al. The pathway for the production of inositol hexakisphosphate in human cells. J Biol Chem 280:1911-20 (2005) PMID:15531582
- Miller GJ et al. Specificity determinants in inositol polyphosphate synthesis: crystal structure of inositol 1,3,4-trisphosphate 5/6-kinase. Mol Cell 18:201-12 (2005) PMID:15837423
